Caption: Biosynthetic pathway of tropane alkaloids
Paper: Beauty of the beast: anticholinergic tropane alkaloids in therapeutics. Kyu Hwan Shim, et al. Nat Prod Bioprospect. 2022 Dec;12(1):33. PMC9478010, F3
Pathway figure: Beauty of the beast: anticholinergic tropane alkaloids in therapeutics
